Heme A biosynthesis in Nitrobacter winogradskyi (strain ATCC 25391 / DSM 10237 / CIP 104748 / NCIMB 11846 / Nb-255)

Class: Porphyrin-containing compound metabolism

Sub-pathway: heme A from heme O
Step 1 of 1: Heme A synthase, gene ctaA (Nwi_1418), UniProt Q3SSR2, EC 1.17.99.9
  Fe(II)-heme o + 2 A + H2O => Fe(II)-heme a + 2 AH2 [RHEA:63388]
  Cofactors: heme b
  Location: Cell membrane; Multi-pass membrane protein
  Function: Catalyzes the conversion of heme O to heme A by two successive hydroxylations of the methyl group at C8. The first hydroxylation forms heme I, the second hydroxylation results in an unstable dihydroxymethyl group, which spontaneously dehydrates, resulting in the formyl group of heme A.
  Evidence for the pathway: by sequence model
